superpathway of L-arginine, putrescine, and 4-aminobutyrate degradation (ARGDEG-PWY)

Organism: Pseudomonas aeruginosa PAO1
Source: PAMDB

Proteins:
3-guanidinopropionase proclavaminic acid amidino hydrolase, PAH; proclavaminate amidino hydrolase; AUH; agmatine ureohydrolase (gpuA, PA0288); Gamma-glutamyl-gamma-aminobutyraldehyde dehydrogenase (puuC, PA5312); Succinate-semialdehyde dehydrogenase [NADP+] (gabD, PA0265); 4-aminobutyrate aminotransferase (gabT, PA0266); Biosynthetic arginine decarboxylase (speA, PA4839); guanidinobutyrase agmatinase, agmatine ureohydrolase, AUH, proclavaminate amidino hydrolase, proclavaminic acid amidino hydrolase, PAH; 4-guanidinobutanoate amidinohydrolase (gbuA, PA1421)

Metabolites:
Hydrogen ion; Water; NADH; NADPH; NAD+; NADP+; Carbon dioxide; Urea; 4-aminobutanal; putrescine; gamma-Aminobutyric acid; succinate; alpha-Ketoglutarate; succinate semialdehyde; agmatine; L-glutamate; L-arginine